Curated chemical-gene interactions, Comparative Toxicogenomics Database
Organism: Homo sapiens

The compound results in increased expression of mRNA:
- CYP1A2, CYP2A6, CYP2B6, CYP2C9, CYP2D6, CYP2E1 (PMID 35301062)
- CYP3A4 (PMID 12072427)
- G6PC2 (PMID 27300767)
- GREB1 (PMID 35307500)
- NR3C1 (PMID 25056680)

The compound results in increased expression of protein:
- CYP2B6, CYP2E1, CYP3A4 (PMID 35301062)
- SLC1A2 (PMID 17138558)

The compound binds to protein:
- NR3C1 (PMID 15705660)
- NR3C2 (PMID 16061183)
- SHBG (PMID 25349334)

The compound results in decreased activity of protein:
- ABCG2 (PMID 15365089)
- SLC22A3 (PMID 12110607)

The compound results in increased activity of protein:
- AR (PMID 21543282)
- NR3C1 (PMID 11861974)

Interactions in context:
- [the compound co-treated with Rosiglitazone co-treated with 1-Methyl-3-isobutylxanthine co-treated with INS protein] results in increased expression of and results in increased secretion of ADIPOQ protein (PMID 29782964)
- AGT protein results in increased secretion of the compound (PMID 28235592)
- [AKR1D1 protein co-treated with NADP] results in increased reduction of the compound (PMID 25500266)
- the compound binds to and results in increased activity of AR protein mutant form (PMID 11956172)
- the compound inhibits the reaction [Metribolone results in increased activity of AR protein] (PMID 18324785)
- the compound inhibits the reaction [Stanozolol binds to and results in increased activity of AR protein] (PMID 29162470)
- [Testosterone co-treated with Estradiol co-treated with the compound] promotes the reaction [AR protein binds to TRAF6 protein] (PMID 29625166)
- CYP11B1 protein results in increased chemical synthesis of the compound (PMID 16054388)
- CYP11B2 protein affects the metabolism of the compound (PMID 16054388)
- CYP11B2 protein results in increased chemical synthesis of the compound (PMID 21384875)
- CYP11B2 protein results in increased hydroxylation of the compound (PMID 21384875)
- [CYP11B2 protein results in increased hydroxylation of the compound] which results in increased chemical synthesis of Aldosterone (PMID 21384875)
- [CYP11B2 protein results in increased hydroxylation of Desoxycorticosterone] which results in increased chemical synthesis of the compound (PMID 21384875)
- the compound promotes the reaction [Ethanol results in increased expression of CYP2B6 mRNA] (PMID 35301062)
- the compound promotes the reaction [Ethanol results in increased expression of CYP2D6 mRNA] (PMID 35301062)
- the compound promotes the reaction [Ethanol results in increased expression of CYP2E1 mRNA] (PMID 35301062)
- [the compound binds to CYP3A4 promoter] which results in increased expression of CYP3A4 mRNA (PMID 12851153, 12851153)
- the compound promotes the reaction [[NCOA1 protein binds to NR1I2 protein] which results in increased expression of CYP3A4 mRNA] (PMID 11581012)
- the compound promotes the reaction [NR1I2 protein results in increased expression of CYP3A4 mRNA] (PMID 12072427)
- Ketoconazole inhibits the reaction [the compound promotes the reaction [NR1I2 protein results in increased expression of CYP3A4 mRNA]] (PMID 12072427)
- Ketoconazole inhibits the reaction [the compound results in increased expression of CYP3A4 mRNA] (PMID 12072427)
- [Testosterone co-treated with Estradiol co-treated with the compound] promotes the reaction [ESR1 protein binds to TRAF6 protein] (PMID 29625166)
- [the compound co-treated with Rosiglitazone co-treated with 1-Methyl-3-isobutylxanthine co-treated with INS protein] results in increased expression of FABP4 protein (PMID 29782964)
- the compound inhibits the reaction [[Dexamethasone co-treated with Rosiglitazone co-treated with 1-Methyl-3-isobutylxanthine co-treated with INS protein] results in increased expression of FABP4 protein] (PMID 29782964)
- [Finasteride results in increased susceptibility to IL1B protein] which results in increased secretion of the compound (PMID 19458216)
- the compound binds to and results in increased activity of NR1I2 protein (PMID 16054614)
- the compound binds to and results in increased activity of NR3C1 protein (PMID 11861974)
- the compound inhibits the reaction [Hydrogen Peroxide results in decreased expression of SLC1A2 protein] (PMID 17138558)
- Vitamin A promotes the reaction [the compound results in increased expression of SLC1A2 protein] (PMID 17138558)
- the compound inhibits the reaction [SLC22A11 protein affects the transport of estrone sulfate] (PMID 10660625)
- the compound inhibits the reaction [SLC22A3 protein results in increased import of 4-(4-(dimethylamino)styryl)-1-methylpyridinium iodide] (PMID 30189235)
- the compound inhibits the reaction [SLC22A3 protein results in increased uptake of 1-Methyl-4-phenylpyridinium] (PMID 12110607, 12411423, 20858707)
- the compound inhibits the reaction [SLC22A3 protein results in increased uptake of Formoterol Fumarate] (PMID 17920670)

Effects on cell and tissue processes:
- [Fluconazole affects C21-steroid hormone metabolic process] which results in decreased abundance of the compound, in Adrenal Cortex, Cell Line (PMID 23038793)
- [Ketoconazole affects C21-steroid hormone metabolic process] which affects the abundance of the compound, in Adrenal Cortex, Cell Line (PMID 23038793)
- the compound results in increased negative regulation of ion transmembrane transporter activity, in Astrocytes, Cells, Cultured (PMID 12485400)
- [the compound results in increased negative regulation of ion transmembrane transporter activity] which results in decreased uptake of 1-Methyl-4-phenylpyridinium, in Astrocytes, Cells, Cultured (PMID 12485400)
- [the compound co-treated with Rosiglitazone co-treated with 1-Methyl-3-isobutylxanthine co-treated with INS protein] results in increased positive regulation of fat cell differentiation, in Subcutaneous Fat, Stem Cells, Cells, Cultured (PMID 29782964)
- [the compound co-treated with Rosiglitazone co-treated with 1-Methyl-3-isobutylxanthine co-treated with INS protein] results in increased positive regulation of lipid storage, in Subcutaneous Fat, Stem Cells, Cells, Cultured (PMID 29782964)
- Mifepristone inhibits the reaction [[the compound co-treated with Rosiglitazone co-treated with 1-Methyl-3-isobutylxanthine co-treated with INS protein] results in increased positive regulation of lipid storage], in Subcutaneous Fat, Stem Cells, Cells, Cultured (PMID 29782964)
- [Miconazole affects regulation of steroid hormone biosynthetic process] which results in increased abundance of the compound, in Adrenal Cortex, Cell Line, Tumor (PMID 31330226)
- [Colforsin results in increased steroid biosynthetic process] which results in increased secretion of the compound, in Adrenal Cortex, Cell Line, Tumor (PMID 28235592)
- [shuanghuang shengbai affects steroid metabolic process] which affects the abundance of the compound, in Lung, Cell Line, Tumor, Serum (PMID 36933457)

Compound: Corticosterone (MeSH D003345)
